Reaction: H+ + NADPH + 4-Cyanobenzaldehyde <-> NADP+ + 4-Cyanobenzyl alcohol (SABIO-RK)

Bos taurus: alcohol dehydrogenase (NADP+) (EC 1.1.1.2), AKR1A1 (Q3ZCJ2). Source: Purification and Characterization of a Reduced Nicotinamide Adenine Dinucleotide Phosphate-linked Aldehyde Reductase from Brain (PMID 4393513).
  - NADPH + 4-Cyanobenzaldehyde => 4-Cyanobenzyl alcohol + NADP+; pH 7, 22 °C; Vmax 6.067e-07 mol s^-1 g^-1, concentration(NADPH) 0.00016 M, Km(4-Cyanobenzaldehyde) 5e-06 M
Rattus norvegicus: alcohol dehydrogenase (NADP+) (EC 1.1.1.2).
  - H+ + NADPH + 4-Cyanobenzaldehyde => 4-Cyanobenzyl alcohol + NADP+; pH 6.5, 25 °C; concentration(NADPH) 0.0002 M, Km(4-Cyanobenzaldehyde) 0.00015 M, concentration(4-Cyanobenzaldehyde) 0.0002 to 0.001 M
  - H+ + 4-Cyanobenzaldehyde + NADPH => NADP+ + 4-Cyanobenzyl alcohol; pH 6.5, 25 °C; concentration(NADPH) 1e-05 to 0.0001 M, concentration(4-Cyanobenzaldehyde) 0.005 M, Km(NADPH) 1e-05 M
Sus scrofa: alcohol dehydrogenase (NADP+) (EC 1.1.1.2), AKR1A1 (P50578). Source: Triphosphopyridine Nucleotide-linked Aldehyde Reductase (PMID 4402936).
  - NADPH + H+ + 4-Cyanobenzaldehyde => 4-Cyanobenzyl alcohol + NADP+; tissue kidney; pH 7, 25 °C; concentration(NADPH) 0.0002 M, kcat 16.63 s^-1, Km(4-Cyanobenzaldehyde) 0.00051 M, concentration(4-Cyanobenzaldehyde) 0.001 M